SynGO synapse annotation of Hpca
Organism: Rattus norvegicus
Type: Gene Ontology causal activity model
Rationale: Fig.4: "Strong activation of synaptic NMDARs induced hippocalcin-YFP translocation to dendritic spines." Fig.5: "Activation of synaptic and total pools of NMDARs resulted in differential hippocalcin-YFP signalling in spines." Fig.6: "Intrinsic bursts of network activity induced hippocalcin-YFP translocation to dendritic spines". Experimental description: Experiments were done rats Literal "Neurons were obtained from newborn Wistar rats ..." 17/11/2017 Pim - Overexpressed protein is of rat species (traced back to PIMID:11836243): "The EYFP-tagged hippocalcin fusion construct (pHippo-EYFP) was made by the in-frame insertion of a hippocalcin sequence, amplified from rat brain cDNA, ..."

Annotated activities:
1. activity of Hpca [PMID 20704590]
   occurs in: postsynapse (part of glutamatergic synapse (part of hippocampal formation)) [PMID 20704590]

Gene products: Hpca